Sre1 pathway in wild-type yeast with a possible mechanism for regulation of Sre1-Scp1 transport and cleavage by ergosterol
Ergosterol Regulates Sterol Regulatory Element Binding Protein (SREBP) Cleavage in Fission Yeast. Joshua R. Porter, et al. J Biol Chem. 2010 Dec 24;285(52):41051-41061. PMC3003404, F8

Sre1 pathway in wild-type yeast with a possible mechanism for regulation of Sre1-Scp1 transport and cleavage by ergosterol. Scp1 bound to Sre1 has two conformations, an active state Y and an inactive state Z. The equilibrium between these conformations is rapid and cooperatively dependent on levels of ergosterol in the ER. The active state Y is transported from the ER to the Golgi and cleaved to form Sre1N with a constant rate coefficient kTC.
